TPP regulon
Thermotoga sp. RQ2, RegPrecise 3

Biological process: Thiamine biosynthesis
Effector: Thiamine pyrophosphate
Regulator family: RF00059
Regulog: TPP - Thermotogales
Regulator type: RNA regulatory element
Size: 4 genes in 1 operons
Method: comparative genomics reconstruction; positions are relative to the first gene's start codon

Regulated operons:
Operon thi4-thiC-TM0789-thiDN
  Element: AACCTTCCCCAGGGG... at -162 (score 69.8)
  thi4 (TRQ2_0140): Thiazole synthase Thi4
  thiC (TRQ2_0139): Thiamin biosynthesis protein ThiC
  TM0789 (TRQ2_0138): Xylose isomerase domain-containing protein
  thiDN (TRQ2_0137): Phosphomethylpyrimidine kinase (EC 2.7.4.7) / Thiamin-phosphate synthase ThiN (EC 2.5.1.3)
